Mir17 (MGI:MGI:3619065)
GO-CAM causal activity model. Organism: Mus musculus.

Annotated activities:
- Mir17 acts causally upstream of or within miRNA-mediated post-transcriptional gene silencing [mutant phenotype: PMID 21338882]
- Mir17 acts causally upstream of or within response to wounding [expression pattern: PMID 24205035]
- Mir17 acts causally upstream of or within in utero embryonic development [genetic interaction: PMID 18329372]
- Mir17 acts causally upstream of or within long-term synaptic potentiation [expression pattern: PMID 25858512]
- Mir17 acts causally upstream of or within multicellular organismal-level iron ion homeostasis [direct assay: PMID 21364282]
- Mir17 acts causally upstream of or within sensory perception of sound [expression pattern: PMID 23646144]
- Mir17 acts causally upstream of or within pre-B cell differentiation (results in acquisition of features of precursor B cell) [genetic interaction: PMID 18329372]
- Mir17 acts causally upstream of or within spinal cord motor neuron differentiation [genetic interaction: PMID 21338882]
- Mir17 acts causally upstream of or within B cell apoptotic process (occurs in precursor B cell) [genetic interaction: PMID 18329372]
- Mir17 acts causally upstream of or within cellular response to decreased oxygen levels [expression pattern: PMID 19147652]
- Mir17 acts causally upstream of or within ventricular septum morphogenesis [genetic interaction: PMID 18329372]
- Mir17 acts causally upstream of or within lung development [genetic interaction: PMID 18329372]
- Mir17 acts causally upstream of or within negative regulation of apoptotic process [genetic interaction: PMID 18329372]
- Mir17 acts causally upstream of or within response to bacterium [expression pattern: PMID 24205035]
Other statements:
- Mir17 (located in extracellular exosome) [direct assay: PMID 24205035]
- Mir17 (part of RISC complex) [direct assay: PMID 24205035]